H2-Oa: innate immunity interactions
Curated in InnateDB. Organism: Mus musculus.

Irf4 interacts with H2-Oa (physical association; H2-Oa dna). chromatin immunoprecipitation assay, dendritic cell, bone marrow-derived dendritic cell, PMID 24362890